in MCAM
Organism: Homo sapiens
Source: MCAM, flag

Members (110):
ADAM8, AEBP1, ALCAM, AMIGO1, AMIGO3, ASTN1, BCAM, BYSL, CADM1, CD164, CD276, CD34, CD36, CD40, CD86, CD8A, CD93, CDH24, CDHR5, CDKN2A, CERKL, CLDN14, CLDN18, CLDN7, CLDN8, CLEC7A, CNTN1, COL5A3, CYTH2, CYTIP, DLL1, DSCAML1, DSG4, EDIL3, F11R, F5, FN1, GLG1, GP1BA, GPNMB, ICA1, ICAM4, ICOSLG, ITGA11, ITGA4, ITGA8, ITGA9, ITGAM, ITGAX, ITGB2
ITGB4, JAM3, KIRREL2, LMLN, LSAMP, LYVE1, MADCAM1, MCAM, MPZL1, MRPL4, NCAM1, NCAM2, NECTIN1, NECTIN2, NEGR1, NFASC, NLGN3, NRXN3, PARD3, PCDH1, PECAM1, PELO, PKHD1, PKP1, PTK7, PTPRM, PTPRU, Q0VAE8, Q4G160, Q58EZ6, Q59H14, Q68D78, Q6AZ88, Q6FIB4, Q6MZF4, Q6MZK0, Q6MZM7, Q6ZW63, Q8N6H6, Q8TAW8, Q8TES5, Q96BL7, Q96FX9, Q96QR6, Q9BX90, Q9UQS6, Q9Y5B2, RGMB, SCARB1, SCARF2
SDC1, SDC2, SPN, STAB1, STAB2, TEK, THBS4, TNXB, TRO, TSPAN5